7-hydroxystaurosporine
Type: synthetic organic

Targets:
1. 3-phosphoinositide dependent protein kinase 1 [PDPK1] (inhibitor, inhibition; pIC50 7.5; human; PMID 11896604)
2. checkpoint kinase 1 [CHEK1] (inhibitor, inhibition; pIC50 7.5-8.1; human; PMID 15486189, 17292828, 10786669)
3. checkpoint kinase 2 [CHEK2] (inhibitor, inhibition; pIC50 6.0; human; PMID 10786669)
4. cyclin dependent kinase 1 [CDK1] (inhibitor, inhibition; pIC50 7.3; human; PMID 15486189)
5. glycogen synthase kinase 3 beta [GSK3B] (inhibitor, inhibition; pIC50 6.3; human; PMID 15486189)
6. LCK proto-oncogene, Src family tyrosine kinase [LCK] (inhibitor, inhibition; pIC50 7.3; human; PMID 15486189)
7. microtubule affinity regulating kinase 1 [MARK1] (inhibitor, inhibition; pIC50 7.6; human; PMID 10786669)
8. mitogen-activated protein kinase 14 [MAPK14] (inhibitor, inhibition; pIC50 7.0; human; PMID 17292828)
9. protein kinase A [Prkar1a|Prkar1b|Prkar2a|Prkar2b|Prkaca|Prkacb] (inhibitor, inhibition; pIC50 6.0; rat; PMID 15486189)
10. protein kinase C alpha [PRKCA] (inhibitor, inhibition; pIC50 7.5; human; PMID 8022414)
11. protein kinase C beta [PRKCB] (inhibitor, inhibition; pIC50 7.5; human; PMID 8022414)
12. protein kinase C delta [PRKCD] (inhibitor, inhibition; pIC50 6.2; human; PMID 8022414)
13. protein kinase C epsilon [PRKCE] (inhibitor, inhibition; pIC50 6.3; human; PMID 8022414)
14. protein kinase C gamma [PRKCG] (inhibitor, inhibition; pIC50 7.5; human; PMID 8022414)